Curated chemical-gene interactions, Comparative Toxicogenomics Database
Organism: Mus musculus

The compound results in increased expression of mRNA:
- Il13, Il2, Il4, Il5, Il6 (PMID 9328138)

Interactions in context:
- [TG protein co-treated with the compound co-treated with Freund's Adjuvant] results in increased expression of GFAP mRNA (PMID 30373627)
- [TG protein co-treated with the compound co-treated with Freund's Adjuvant] results in increased expression of IBA1 mRNA (PMID 30373627)
- [TG protein co-treated with the compound co-treated with Freund's Adjuvant] results in increased expression of IDO1 mRNA (PMID 30373627)
- [TG protein co-treated with the compound co-treated with Freund's Adjuvant] results in increased expression of IL1B mRNA (PMID 30373627)
- [the compound co-treated with Freund's Adjuvant co-treated with nickel chloride] results in increased expression of MAP2K6 mRNA (PMID 21544193)
- [the compound co-treated with Freund's Adjuvant co-treated with nickel chloride] results in increased phosphorylation of MAP2K6 protein (PMID 21544193)
- [TG protein co-treated with the compound co-treated with Freund's Adjuvant] results in increased expression of SLC6A4 mRNA (PMID 30373627)
- [TG protein co-treated with the compound co-treated with Freund's Adjuvant] results in increased expression of TNF mRNA (PMID 30373627)

Effects on cell and tissue processes:
- [the compound co-treated with Freund's Adjuvant co-treated with nickel chloride] results in increased leukocyte migration involved in inflammatory response, in Ear (PMID 21544193)
- [nickel chloride co-treated with the compound] results in increased leukocyte migration involved in inflammatory response, in Ear (PMID 24670797)
- [the compound co-treated with Freund's Adjuvant co-treated with nickel chloride] results in increased mast cell degranulation, in Ear (PMID 21544193)

Compound: incomplete Freund's adjuvant (MeSH C114843)
